Chsy1: innate immunity interactions
Curated in InnateDB. Organism: Mus musculus.

Stat4 interacts with Chsy1 (transcriptional regulation; Chsy1 dna). chromatin immunoprecipitation array, CD4-positive helper T cell, PMID 19710469